Caption: PI3K signaling pathway in the pathogenesis of AAV. ANCA and TNF-α activated human polymorphonuclear neutrophils. PI3K was activated during TNF-α initiation. PI3K and Akt are involved in the control of phagocyte respiratory burst, while PI3K can control ANCA-induced respiratory burst. Akt can be activated and phosphorylated by the product of PI3K or p38MAPK substrate MK-2.
Paper: Neutrophils in ANCA-associated vasculitis: Mechanisms and implications for management. Shangqing Ge, et al. Front Pharmacol. 2022;13:957660. PMC9545605, F3
Pathway figure: Neutrophils in ANCA-associated vasculitis: Mechanisms and implications for management
